Curated chemical-gene interactions, Comparative Toxicogenomics Database
Organism: Rattus norvegicus

Interactions in context:
- the compound affects the reaction [SLC22A1 protein results in increased uptake of Tetraethylammonium] (PMID 12440152)
- the compound affects the reaction [SLC22A2 protein results in increased uptake of Tetraethylammonium] (PMID 12440152)

Compound: Disopyramide (MeSH D004206)
